Fatty acid biosynthesis in Dictyostelium discoideum (Social amoeba)

Class: Lipid metabolism

Member: Very-long-chain enoyl-CoA reductase, gene gpsn2, UniProt Q55C17, EC 1.3.1.93
  a very-long-chain 2,3-saturated fatty acyl-CoA + NADP(+) = a very-long-chain (2E)-enoyl-CoA + NADPH + H(+) [RHEA:14473]
  Location: Endoplasmic reticulum membrane; Multi-pass membrane protein
  Function: Catalyzes the last of the four reactions of the long-chain fatty acids elongation cycle. This endoplasmic reticulum-bound enzymatic process, allows the addition of 2 carbons to the chain of long- and very long-chain fatty acids/VLCFAs per cycle. This enzyme reduces the trans-2,3-enoyl-CoA fatty acid intermediate to an acyl-CoA that can be further elongated by entering a new cycle of elongation. Thereby, it participates in the production of VLCFAs of different chain lengths that are involved in multiple biological processes as precursors of membrane lipids and lipid mediators.
  Evidence for the pathway: by similarity
Member: Acyl carrier protein, mitochondrial, gene ndufab1, UniProt Q54E22
  Location: Mitochondrion
  Function: Carrier of the growing fatty acid chain in fatty acid biosynthesis. May be involved in the synthesis of very-long-chain fatty acids. Accessory and non-catalytic subunit of the mitochondrial membrane respiratory chain NADH dehydrogenase (Complex I), which functions in the transfer of electrons from NADH to the respiratory chain (By similarity).
